Cobalt-precorrin 5B (cpd14960) in ModelSEED biochemistry

formula C43H44CoN4O16, charge -6, mass 931.0; SMILES C[C@@]1(CC(=O)[O-])C2=[NH+]C(=C1CCC(=O)[O-])C[C@@]1(C)C(CC(=O)[O-])=C(CCC(=O)[O-])/C3=C/C4=N/C(=C5\[N]([Co][NH+]31)/C(=C\2)[C@@H](CCC(=O)[O-])[C@]5(C)CC(=O)[O-])[C@H](CC(=O)[O-])[C@@]4(C)CCC(=O)[O-]; InChIKey HTSFHDVWAGBRCO-VSJBUALASA-H

Synonyms: cobalt-precorrin-5B

KEGG C16243; MetaCyc CPD-9047; BiGG codscl5b

Formed in:
- H2O + Cobalt-precorrin 5 <=> Acetaldehyde + Cobalt-precorrin 5B (rxn07586, EC 3.7.1.12)
- H2O + Cobalt-precorrin 5A <=> Acetaldehyde + Cobalt-precorrin 5B (rxn39858, EC 3.7.1.12)
Consumed in:
- S-Adenosyl-L-methionine + Cobalt-precorrin 5B <=> S-Adenosyl-homocysteine + 2 H+ + Cobalt-precorrin 6 (rxn07587, EC 2.1.1.195)